ldrD
Escherichia coli K-12 MG1655, RegulonDB 14.5

Location: 3699980-3700087, reverse strand
Promoter sequences: the transcription start is the capital letter

Genes in order:
1. ldrD (b4453): small toxic polypeptide LdrD

Transcription units:
- ldrD, from promoter ldrDp, start -185 from ldrD, sequence tcgcgcaatgaggaagattgccgggtgctgacagtaaaaagcaatcgtagaatcagcggcAagccggaaaggttccggtga; ends at a mapped terminator. Strong evidence, PMID 12123448.
